gabR regulon
Bacillus subtilis subsp. subtilis str. 168, Abasy Atlas

Regulator gene: BSU03890, transcriptional regulator (GntR/MocR family) with PLP binding site (GabR-GABA-PLP aldimine)

Activated targets (2):
- gabT (BSU03900), 4-aminobutyrate aminotransferase: weak evidence
- gabD (BSU03910), succinate-semialdehyde dehydrogenase: weak evidence

Repressed targets (1):
- gabR (BSU03890), GntR family transcriptional regulator: weak evidence
